EC 3.1.6.7: cellulose-polysulfatase (BRENDA)
Reaction: 2,3-O,O-disulfocellulose + 2n H2O = 2n sulfate + cellulose
Class: Hydrolases > Acting on ester bonds > Sulfuric-ester hydrolases
Synonyms: sulfatase, cellulose poly-, cellulose polysulphatase

Protein:
- Charonia lampas [Takahashi 1961]

Natural substrates and products:
- cellulosepolysulfate + H2O -> ?; Charonia lampas [Takahashi 1961]
- charoninsulfate + H2O -> ? (present in mucous gland of Charonia); Charonia lampas [Takahashi 1961]

Substrates and products:
- cellulose polysulfate + H2O -> cellulose polysulfate + sulfate (product: with hydrolyzed 2- and 3-sulfate groups); Charonia lampas [Takahashi 1961]
- cellulose sulfate -> ?; Charonia lampas [Takahashi 1961]
- charonin sulfate + H2O -> charoninpolysulfate + sulfate (product: with hydrolyzed 2- and 3-sulfate groups); Charonia lampas [Takahashi 1961]
- chondroitin sulfate + H2O -> desulfated chondroitin sulfate + sulfate; Charonia lampas [Takahashi 1961]
- dextran polysulfate + H2O -> desulfated dextran polysulfate + sulfate; Charonia lampas [Takahashi 1961]

Source tissue:
- liver; Charonia lampas [Takahashi 1961]

Purification:
- 6fold,partially; Charonia lampas [Takahashi 1961]

Names used:
- cellulose polysulphatase; Charonia lampas [Takahashi 1961]

References:
[Takahashi 1961] Takahashi, N.; Egami, F. Hydrolysis of polysaccharide sulphate esters by a sulphatase preperation from Charonia lampas (1961), Biochem. J., 80, 384-386.